Reaction: propanoate (MNXM1094052) + ATP (MNXM3) = diphosphate (MNXM11) + Propinol adenylate (MNXM725890)
Not balanced or not checked.
Compounds:
- propanoate (MNXM1094052; chebi:17272), C3H5O2, charge -1, SMILES CCC(=O)[O-]
- ATP (MNXM3; chebi:30616), C10H12N5O13P3, charge -4, SMILES NC1=NC=NC2=C1N=CN2[C@@H]1O[C@H](COP(=O)([O-])OP(=O)([O-])OP(=O)([O-])[O-])[C@@H](O)[C@H]1O
- diphosphate (MNXM11; chebi:33019), HO7P2, charge -3, SMILES [H]OP(=O)([O-])OP(=O)([O-])[O-]
- Propinol adenylate (MNXM725890; seedM:cpd29819)

The same reaction in each source database:
- ModelSEED: ATP + Propionate = PPi + Propinol adenylate

Names: acetyl-CoA synthetase (acetate-CoA ligase), putative; R_R01354_c; propionate--CoA ligase
EC numbers: 6.2.1.17 (propionate--CoA ligase)
Source identifiers: ModelSEED rxn31224
MetaNetX MNXR179701
